KIFC1 (Homo sapiens): relations recorded in Comparative Toxicogenomics Database
Gene-to-gene relations here were derived automatically, often by joining two papers through a shared chemical. They need not mean that one gene acts on the other.

KIFC1 has its state changed by AQP7 [PMID 11972053, 32406909]; AQP9 [PMID 11972053, 19341753, 32406909]; AS3MT [PMID 28537708, 32406909]; CTSL [PMID 23968587, 32406909]; GSTO1 [PMID 16930657, 32406909]; PNP [PMID 12928150, 19248796, 32406909]; SLCO1B1 [PMID 16479312, 32406909].
KIFC1 is affected by 1-chloro-2,4-dinitrobenzene; 17beta-estradiol [PMID 19167446, 25210133]; 2-palmitoylglycerol [PMID 37199045]; 4,4'-sulfonyldiphenol [PMID 31601247]; Arsenic [PMID 25304211]; Copper [PMID 20971185]; Dasatinib [PMID 20579391]; Enterolactone [PMID 19167446]; FR900359 [PMID 37730182]; MeIQx [PMID 20816883]; N-Nitrosopyrrolidine [PMID 32234424]; N-methyl-4-phenylpyridinium [PMID 24810058]; acrylamide [PMID 32763439]; all-trans-retinoic acid [PMID 33167477]; amiodarone [PMID 19774075]; arsenite(3-) [PMID 32406909]; benzo[a]pyrene [PMID 20064835, 27901495]; benzo[a]pyrene diol epoxide I [PMID 19150397, 20382639]; bis(2-chloroethyl) sulfide [PMID 25102026]; bisphenol A [PMID 25181051, 27156127, 29275510, 30903817, 31601247, 32145629 and 1 more]; bortezomib [PMID 20977926]; cadmium dichloride [PMID 26472689]; calcitriol [PMID 21592394]; carbamazepine [PMID 25979313]; copper(II) oxide [PMID 22077320].
KIFC1 is affected by copper(II) sulfate [PMID 19549813]; coumestrol [PMID 19167446]; crocidolite asbestos [PMID 29523930]; cyclosporin A [PMID 19159671, 21865292, 25562108]; diallyl trisulfide [PMID 34995734]; dioxygen [PMID 26516004]; doxorubicin [PMID 30031762]; folic acid [PMID 24657277]; fulvestrant [PMID 31601247]; hydrogen peroxide [PMID 21179406]; ivermectin [PMID 32959892]; lead(0) [PMID 28903495]; leflunomide [PMID 28988120]; lucanthone [PMID 21148553]; methamphetamine [PMID 25290377]; methotrexate [PMID 24657277]; niclosamide [PMID 28284560]; palbociclib [PMID 22869556]; paracetamol [PMID 22230336, 29067470, 33387578]; perfluorooctanoic acid [PMID 36326898]; phenanthridone [PMID 28209915]; potassium dichromate [PMID 23718831]; propanal [PMID 26079696]; sodium arsenite [PMID 29301061, 34032870]; sunitinib [PMID 31533062].
KIFC1 is affected by temozolomide [PMID 31758290]; tert-butyl hydroperoxide [PMID 15336504]; testosterone [PMID 21592394]; tunicamycin [PMID 29453283]; valproic acid [PMID 29154799, 37505509]; zoledronic acid [PMID 24714768].
KIFC1 is in a complex with ESR1; G3BP1; NUMA1; TNKS.